OR8H3 (olfactory receptor, family 8, subfamily H, member 3)
Signalling relations curated in SPIKE. Organism: Homo sapiens.

- Member of: Olfactory receptors-F8 (family)